Gene-Disease Network Analysis Reveals Functional Modules in Mendelian, Complex and Environmental Diseases
Gene-Disease Network Analysis Reveals Functional Modules in Mendelian, Complex and Environmental Diseases. Anna Bauer-Mehren, et al. PLoS One. 2011;6(6):e20284. PMC3114846, F5

A: Phenotypically derived gene cluster associated with Melanoma. MITF is the only gene in the cluster not associated with Melanoma. B: The Melanogenesis pathway (KEGG: hsa:04916) with genes MITF, TYR and ASP (ASIP in A) colored in red. C: Neighborhood of MITF gene in network ALL.

Automatic matches of the figure's words to Homo sapiens gene names (unchecked): STX17, ASIP, HOXA9, ABCB5, KLRB1, KLRK1, HOXD12, DCT, AR
